EC 3.4.24.B10: ADAM12 endopeptidase (BRENDA) (part 1 of 3)
Reaction: proteolysis of proteins
Class: Hydrolases > Acting on peptide bonds (peptidases) > Metalloendopeptidases
Synonyms: a disintegrin and metalloprotease 12, a disintegrin and metalloprotease with thrombospondin motifs 12, a disintegrin and metalloprotease-12, a disintegrin and metalloproteinase 12, a disintegrin and metalloproteinase domain 12, a disintegrin and metalloproteinase12, ADAM 12, ADAM 12-S, ADAM-12, ADAM-12m, ADAM-PCD, ADAM12, ADAM12-L, ADAM12-PC, ADAM12-S, ADAM12/meltrin alpha, ADAM12L, ADAMTS-12, ADMA12L, disintegrin and metalloprotease 12, full-length ADAM 12-S, M12.212, meltrin alpha, meltrin-alpha, metalloprotease-disintegrin ADAM 12, metalloprotease-disintegrin ADAM12

Protein:
- Mus musculus, Homo sapiens, Rattus norvegicus, Gallus gallus [Cao 2001, Eto 2000, Kang 2001, Mori 2003, Cao 2003, McCulloch 2000, Kodama 2004, Oh 2004, Kveiborg 2005, Masaki 2005, Zhao 2004, Thodeti 2005a, Thodeti 2005b, Carl-McGrath 2005, Roy 2004, Yi 2005, Wewer 2006, Kveiborg 2006, Bernstein 2004, Lafuste 2005, Peduto 2006, Malinin 2005, Jorgensen 2007, Okada 2008, Jacobsen 2008]
- further papers [Kveiborg 2008, Dyczynska 2008, Atfi 2007, Estrella 2009, Baertling 2010, Zhang 2009, Oh 2009, Stautz 2010, Mino 2009, Cowans 2010, Lin 2010, Roy 2011, Beristain 2011, Ieguchi 2014]
- ADAM12 (O43184); Homo sapiens [Loechel 2000, Loechel 2001, Loechel 1998, Loechel 1999, Shi 2000, Kveiborg 2010, Kerna 2009, Kotzsch 2014, Aghababaei 2015, Wei 2014, Leyme 2012, Stautz 2012, Zhou 2013, Albrechtsen 2019, Duhachek-Muggy 2017]
- ADAM12 (O43184) (precursor); Homo sapiens [Froehlich 2006]
- Adam12 (Q61824); Mus musculus [Galliano 2000, Cui 2015]

Reaction and mechanism:
- proteolysis of proteins (active site zinc ion is coordinated by Cys179); Homo sapiens [Loechel 2001]
- proteolysis of proteins (the metalloprotease domain is catalytically active, Glu351 is essential for activity); Homo sapiens [Loechel 1998]

Natural substrates and products:
- enzyme complexes alpha2-macroglobulin; Homo sapiens [Loechel 1998, Loechel 1999]
- enzyme is a marker of skeletal muscle regeneration, binds to alpha-actinin-2 via a specific binding site, and is required for myoblast fusion; Mus musculus [Galliano 2000]
- overexpression in C2C12 cells, leading to upregulation of retinoblastoma-related proteins p130, cell cycle inhibitor protein p27, and the differentiation markers myogenin and integrin alpha7A isoform, all resulting in cell cycle arrest, enzyme induces a quiescence-like phenotype and does not stimulate differentiation in myoblasts, enzyme mediated adhesion or signaling may play a role in determination of the pool of reserve cells during myoblast differentiation; Mus musculus [Cao 2003]
- basigin + H2O -> soluble basigin fragment + ? (the enzyme binds basigin and cleaves it in the juxta membrane region, thereby releasing a soluble basigin fragment to the extracellular space); Homo sapiens [Albrechtsen 2019]
- claudin-5 + H2O -> ?; Mus musculus [Cui 2015]
- E-cadherin + H2O -> ?; Homo sapiens [Aghababaei 2015]
- ephrin-A1 + H2O -> ?; Mus musculus [Ieguchi 2014]
- ephrin-A2 + H2O -> ?; Mus musculus [Ieguchi 2014]
- epidermal growth factor + H2O -> ?; Homo sapiens [Stautz 2012]
- insulin-like growth factor binding protein-3 + H2O -> ?; Homo sapiens [Roy 2011, Beristain 2011, Kotzsch 2014, Leyme 2012]
- insulin-like growth factor binding protein-3 + H2O -> ? (enzyme plays a role in degradation of insulin-like growth factor binding protein-3 in the blood of pregnant women); Homo sapiens [Loechel 2000]
- insulin-like growth factor binding protein-3 + H2O -> ? (in serum of pregnant women); Homo sapiens [Shi 2000]
- insulin-like growth factor binding protein-5 + H2O -> ?; Homo sapiens [Loechel 2000, Roy 2011]
- protein + H2O -> peptides; Homo sapiens, Mus musculus [Loechel 2000, Cao 2001, Loechel 2001, Loechel 1999, Galliano 2000, Shi 2000, Eto 2000, Kang 2001, Cao 2003, McCulloch 2000]
- protein + H2O -> peptides (key enzyme in the ectodomain shedding of membrane-anchored heparin-binding epidermal growth factor, i.e. proHB-EGF, leading to epidermal growth factor-like receptor transactivation); Homo sapiens [Mori 2003]
- proteins + H2O -> peptides; Homo sapiens [Loechel 1998]

Substrates and products:
- ADAM12 prevents degradation of transforming growth factor-beta type II receptor; Homo sapiens [Atfi 2007]
- enzyme interacts with alpha-actinin-1 and skeletal muscle specific alpha-actinin-2 via its cytoplasmic domain, the interacation is responsible for the intracellular targeting of ADAM 12; Mus musculus [Cao 2001]
- enzyme provides docking sites for the Src homology 3 domain of p85alpha and thus activates PI 3-kinase by mediating its recruitment to the membrane; Mus musculus [Kang 2001]
- no activity with insulin-like growth factor binding proteins-1, -2, -4 and -6; Homo sapiens [Loechel 2000]
- 5-Fam-EFPIYDFLPAKKK-NH2 + H2O -> 5-Fam-EFPI + YDFLPAKKK-NH2; Homo sapiens [Kotzsch 2014]
- 5-Fam-FFLAQA(homophenylalanine)RSK-NH2 + H2O -> 5-Fam-FFLAQA + (homophenylalanine)RSK-NH2 (best substrate); Homo sapiens [Kotzsch 2014]
- 5-Fam-HADLAQA(homophenylalanine)RSK-NH2 + H2O -> 5-Fam-HADLAQA + (homophenylalanine)RSK-NH2; Homo sapiens [Kotzsch 2014]
- 5-Fam-HALAQA(homophenylalanine)RSK-NH2 + H2O -> 5-Fam-HALAQA + (homophenylalanine)RSK-NH2; Homo sapiens [Kotzsch 2014]
- 5-Fam-LAQA(homophenylalanine)RSK-NH2 + H2O -> 5-Fam-LAQA + (homophenylalanine)RSK-NH2; Homo sapiens [Kotzsch 2014]
- 5-Fam-SAVSRLRAYLLPA-NH2 + H2O -> 5-Fam-SAVSRLR + AYLLPA-NH2; Homo sapiens [Kotzsch 2014]
- betacellulin + H2O -> ?; Homo sapiens, Mus musculus [Jacobsen 2008, Kveiborg 2008]
- dabcyl-LAQA(homo)PheRSK(5FAM)-NH2 + H2O -> ? (a 5-carboxamido-fluorescein labelled substrate); Homo sapiens [Jacobsen 2008]
- Dabcyl-LAQA(homophenylalanine)RSK(5-FAM)-NH2 + H2O -> Dabcyl-LAQA + (homophenylalanine)RSK(5-FAM)-NH2; Homo sapiens [Kotzsch 2014]
- delta-like 1 + H2O -> ?; Mus musculus, Homo sapiens [Kveiborg 2008]
- epidermal growth factor + H2O -> ?; Homo sapiens, Mus musculus [Jacobsen 2008, Kveiborg 2008]
- Fibronectin + H2O -> ?; Homo sapiens [Roy 2004]
- Gelatin + H2O -> ?; Homo sapiens [Roy 2004]
- heparin binding epidermal growth factor-like growth factor + H2O -> ?; Homo sapiens [Jacobsen 2008]
- heparin-binding epidermal growth factor + H2O -> ?; Homo sapiens, Mus musculus [Kodama 2004, Kveiborg 2008]
- insulin-like growth factor binding protein 5 + H2O -> ?; Homo sapiens [Okada 2008]
- insulin-like growth factor binding protein-3 + H2O -> ?; Homo sapiens, Mus musculus [Loechel 2000, Shi 2000, Jacobsen 2008, Froehlich 2006, Kveiborg 2008, Dyczynska 2008]
- insulin-like growth factor binding protein-5 + H2O -> ?; Homo sapiens, Mus musculus [Jacobsen 2008, Kveiborg 2008]
- placental leucine aminopeptidase + H2O -> ?; Homo sapiens, Mus musculus [Jacobsen 2008, Kveiborg 2008]
- protein + H2O -> peptides; Homo sapiens [Loechel 1998, Mori 2003]
- S-carboxymethylated transferrin + H2O -> ?; Homo sapiens [Jacobsen 2008]
- Type IV collagen + H2O -> ?; Homo sapiens [Roy 2004]

Metals and ions:
- metalloprotease; Mus musculus [Kang 2001]
- metalloprotease domain is not essential for inhibition of cell cycle progression by the enzyme; Mus musculus [Cao 2003]
- Ca2+; Homo sapiens [Jacobsen 2008]
- Ca2+ (can substitute for Zn2+); Homo sapiens [Shi 2000]
- Cu2+ (activates, dependent on, multistep activation mechanism involving both furin cleavage and copper binding); Homo sapiens [Loechel 2001]
- Mg2+ (marginal stimulatory effect); Homo sapiens [Jacobsen 2008]
- Zn2+ (activates, dependent on, enzyme contains a catalytically active zinc-binding domain); Homo sapiens [Loechel 2001]
- Zn2+ (addition of ZnCl2 at concentrations below 0.05 mM increases the activity of ADAM12-S by approximately 30%); Homo sapiens [Jacobsen 2008]
- Zn2+ (highly conserved zinc-binding motif HEXXHXXGXXH, the metalloprotease domain is the catalytically active site, the Met-turn is essential for the structural integrity of the zinc-binding site, Glu351 is essential for activity); Homo sapiens [Loechel 1998]
- Zn2+ (metalloprotease); Homo sapiens [Loechel 2000]
- Zn2+ (metalloprotease domain is the catalytically active site); Homo sapiens [Loechel 1999]
- Zn2+ (metalloprotease, dependent on, can be substituted by Ca2+); Homo sapiens [Shi 2000]

Activators (+):
- IGF-I and IGF-II are not stimulating, the enzyme is IGF-independent; Homo sapiens [Loechel 2000]
- no changes in expression after stimulation with tumor necrosis factor alpha, interleukin-1alpha, basic fibroblast growth factor, heparin-binding epidermal growth factor, insulin-like growth factor-1, or vascular endothelial growth factor 165; Homo sapiens [Okada 2008]
- five SH3 domain adapter protein (FISH adapter protein, p165); Homo sapiens [Malinin 2005]
- PACSIN3 (protein that interacts with the enzyme via its proline-rich region, amino acid residues 829-840, at the cytoplasmic domain, interaction is necessary for the upregulation of proHB-EGF shedding); Homo sapiens [Mori 2003]
- stanolone (regulation in a bell-shaped, dose-dependent manner, maximal, 5fold increase in activity at 0.000001 mM); Homo sapiens [McCulloch 2000]
- tissue growth factor beta (potent inducer of ADAM12 expression); Mus musculus, Homo sapiens [Kveiborg 2008]
- transforming growth factor beta (ADAM-12m expression in osteoarthritic chondrocytes is selectively enhanced by transforming growth factor beta); Homo sapiens [Okada 2008]

Inhibitors (-):
- N-TIMP-3 variants that lack MMP inhibitory activity but retain the ability to inhibit ADAM17/TACE fail to inhibit ADAM12; Homo sapiens, Mus musculus [Kveiborg 2008]
- not affected by Fe2+; Homo sapiens [Jacobsen 2008]
- (2R)-N4-hydroxy-N1-[(1S)-1-(1H-indol-3-ylmethyl)-2-(methylamino)-2-oxoethyl]-2-(2-methylpropyl)butanediamide (IC50: 5930 nM); Homo sapiens [Oh 2004]
- (4-(N-hydroxyamino)-2R-isobutyl-3S-methylsuccinyl)-L-phenylglycine-N-methylamide (KB-R7785, 0.001mmol/l); Homo sapiens [Kodama 2004]
- 1,10-phenanthroline; Homo sapiens [Loechel 1998, Loechel 1999, Shi 2000]
- 1,10-phenanthroline (total inhibition when incubated with gelatin at 37 °C for either 2 or 18 h); Homo sapiens [Roy 2004]
- 4-[[[6-cyano-1-[(1-methyl-1H-imidazol-5-yl)methyl]-1,2,3,4,6,7-hexahydroquinolin-3-yl](pyridin-2-ylsulfonyl)amino]methyl]-N,N-dimethylpiperidine-1-carboxamide; Homo sapiens [Loechel 2000]
- Aprotinin (0.1 mg/ml); Homo sapiens [Okada 2008]
- batimastat; Homo sapiens [Kotzsch 2014, Albrechtsen 2019, Duhachek-Muggy 2017]
- BB94 (0.01 mM); Homo sapiens [Okada 2008]
- Co2+ (0.01 mM Co2+ inhibits the activity by 80%, while increasing concentrations rescue the lost activity); Homo sapiens [Jacobsen 2008]
- EDTA; Homo sapiens [Shi 2000]
- EDTA (20 mM); Homo sapiens [Jacobsen 2008]
- EDTA (complete inhibition); Homo sapiens [Loechel 1998]
- EDTA (total inhibition when incubated with gelatin at 37 °C for either 2 or 18 h); Homo sapiens [Roy 2004]
- endogenous matrix metalloprotease inhibitor (500 nM, TIMP-3); Homo sapiens [Roy 2004]
- GM6001; Homo sapiens [Kotzsch 2014]
- Hg2+; Homo sapiens [Jacobsen 2008]
- hydroxamate inhibitor BB-94 (slight inhibition); Homo sapiens [Loechel 1999]
- KB-R7785 (0.001 mM); Homo sapiens [Okada 2008]
- marimastat; Homo sapiens [Kotzsch 2014]
- marimastat (1 mM, partial inhibition when incubated with gelatin at 37 °C for either 2 or 18 h); Homo sapiens [Roy 2004]
- MMP inhibitor III; Homo sapiens [Kotzsch 2014]
- MMP inhibitor V; Homo sapiens [Kotzsch 2014]
- MMP-3 inhibitor VIII; Homo sapiens [Kotzsch 2014]
- Mn2+; Homo sapiens [Jacobsen 2008]
- N-[(2E)-3-(2-fluorophenyl)-2-[(phenylcarbonyl)amino]prop-2-enoyl]valine (IC50: 40.5 nM); Homo sapiens [Oh 2004]
- N-[(2E)-3-(3-bromophenyl)-2-[(furan-2-ylcarbonyl)amino]prop-2-enoyl]glycine (IC50: 16.7 nM); Homo sapiens [Oh 2004]
- N-[(2E)-3-(4-bromofuran-2-yl)-2-[[(5-bromofuran-2-yl)carbonyl]amino]prop-2-enoyl]alanine (IC50: 24.8 nM); Homo sapiens [Oh 2004]
- N-[(2E)-3-furan-2-yl-2-[(furan-2-ylcarbonyl)amino]prop-2-enoyl]alanine (IC50: 42.3 nM); Homo sapiens [Oh 2004]
- N-TIMP-1 N-terminal domain of TIMP-1, tissue inhibitor of metalloproteinase; Homo sapiens [Kveiborg 2010]
- N-TIMP-1[T98L] mutant of N-TIMP-1, tissue inhibitor of metalloproteinase; Homo sapiens [Kveiborg 2010]
- N-TIMP-1[TIMP-2-ABloop] mutant of N-TIMP-1, tissue inhibitor of metalloproteinase; Homo sapiens [Kveiborg 2010]
- N-TIMP-1[TIMP-3-ABloop] mutant of N-TIMP-1, tissue inhibitor of metalloproteinase; Homo sapiens [Kveiborg 2010]
- N-TIMP-1[V4A] mutant of N-TIMP-1, tissue inhibitor of metalloproteinase; Homo sapiens [Kveiborg 2010]
- N-TIMP-1[V4S] mutant of N-TIMP-1, tissue inhibitor of metalloproteinase; Homo sapiens [Kveiborg 2010]
- N-TIMP-1TACE mutant (V4S/V69L/T98L/TIMP-3-ABloop) of N-TIMP-1, tissue inhibitor of metalloproteinase; Homo sapiens [Kveiborg 2010]
- N-TIMP-2 N-terminal domain of TIMP-2, tissue inhibitor of metalloproteinase; Homo sapiens [Kveiborg 2010]
- N-TIMP-2-deltaABloop mutant of N-TIMP-2, tissue inhibitor of metalloproteinase; Homo sapiens [Kveiborg 2010]
- N-TIMP-2TACE mutant (S2T/A70S/V71L/TIMP-3-ABloop) of N-TIMP-2, tissue inhibitor of metalloproteinase; Homo sapiens [Kveiborg 2010]
- N-TIMP-2TACE[F34G] mutant of N-TIMP-2TACE, tissue inhibitor of metalloproteinase; Homo sapiens [Kveiborg 2010]
- N-TIMP-2TACE[L100E] mutant of N-TIMP-2TACE, tissue inhibitor of metalloproteinase; Homo sapiens [Kveiborg 2010]
- N-TIMP-3 (the N-terminal domain of TIMP-3 inhibits ADAM12-S); Homo sapiens [Jacobsen 2008]
- N-TIMP-3 N-terminal domain of TIMP-3, tissue inhibitor of metalloproteinase; Homo sapiens [Kveiborg 2010]
- NaCl; Homo sapiens [Jacobsen 2008]
- Ni2+ (low concentrations of Ni2+ inhibit ADAM12-S drastically); Homo sapiens [Jacobsen 2008]
- small interfering RNA (inhibits expression of the enzyme in C2C12 cells); Mus musculus [Cao 2003]
- TAPI-0; Homo sapiens [Kotzsch 2014]
- TAPI-1; Homo sapiens [Kotzsch 2014]
- TAPI-2; Homo sapiens [Kotzsch 2014]
- TIMP-1 (weak inhibitor); Homo sapiens [Jacobsen 2008]
- TIMP-1 tissue inhibitor of metalloproteinase; Homo sapiens [Kveiborg 2010]
- TIMP-2; Homo sapiens [Jacobsen 2008]
- TIMP-2 tissue inhibitor of metalloproteinase; Homo sapiens [Kveiborg 2010]
- TIMP-3 tissue inhibitor of metalloproteinase; Homo sapiens [Kveiborg 2010]
- tissue inhibitor of metalloproteinase-3 (i.e. TIMP-3, possible physiological inhibitor of the enzyme); Homo sapiens [Loechel 2000]
- Zn2+ (at 0.1 mM complete inhibition); Homo sapiens [Loechel 2000]
- Zn2+ (when concentrations exceed 0.05 mM, activity is negatively affected, and at a concentration of 0.5 mM Zn2+, substrate degradation is only just detectable); Homo sapiens [Jacobsen 2008]

Ki:
- 0.0000032 mM for N-TIMP-3 (ADAM12-PC); Homo sapiens [Jacobsen 2008]
- 0.0000093 mM for TIMP-2 (apparent value, ADAM12-PC); Homo sapiens [Jacobsen 2008]
- 0.0000125 mM for N-TIMP-3 (ADAM12-S); Homo sapiens [Jacobsen 2008]
- 0.000044 mM for TIMP-2 (apparent value, ADAM12-S); Homo sapiens [Jacobsen 2008]
- 0.00011 mM for TIMP-1 (apparent value, ADAM12-PC); Homo sapiens [Jacobsen 2008]
- 0.000454 mM for TIMP-1 (apparent value, ADAM12-S); Homo sapiens [Jacobsen 2008]

IC50:
- 0.0000167 mM for N-[(2E)-3-(3-bromophenyl)-2-[(furan-2-ylcarbonyl)amino]prop-2-enoyl]glycine (IC50: 16.7 nM); Homo sapiens [Oh 2004]
- 0.0000248 mM for N-[(2E)-3-(4-bromofuran-2-yl)-2-[[(5-bromofuran-2-yl)carbonyl]amino]prop-2-enoyl]alanine (IC50: 24.8 nM); Homo sapiens [Oh 2004]
- 0.000025 mM for batimastat (with 5-Fam-HALAQA(homophenylalanine)RSK-NH2 as substrate, at pH 8.0 and 22°C); Homo sapiens [Kotzsch 2014]
- 0.000028 mM for batimastat (with 5-Fam-FFLAQA(homophenylalanine)RSK-NH2 as substrate, at pH 8.0 and 22°C); Homo sapiens [Kotzsch 2014]
- 0.0000405 mM for N-[(2E)-3-(2-fluorophenyl)-2-[(phenylcarbonyl)amino]prop-2-enoyl]valine (IC50: 40.5 nM); Homo sapiens [Oh 2004]
- 0.0000423 mM for N-[(2E)-3-furan-2-yl-2-[(furan-2-ylcarbonyl)amino]prop-2-enoyl]alanine (IC50: 42.3 nM); Homo sapiens [Oh 2004]
- 0.00012 mM for MMP inhibitor V (with 5-Fam-FFLAQA(homophenylalanine)RSK-NH2 as substrate, at pH 8.0 and 22°C); Homo sapiens [Kotzsch 2014]
- 0.00018 mM for MMP inhibitor V (with 5-Fam-HALAQA(homophenylalanine)RSK-NH2 as substrate, at pH 8.0 and 22°C); Homo sapiens [Kotzsch 2014]
- 0.00035 mM for TAPI-0 (with 5-Fam-HALAQA(homophenylalanine)RSK-NH2 as substrate, at pH 8.0 and 22°C); Homo sapiens [Kotzsch 2014]
- 0.0004 mM for TAPI-0 (with 5-Fam-FFLAQA(homophenylalanine)RSK-NH2 as substrate, at pH 8.0 and 22°C); Homo sapiens [Kotzsch 2014]
- 0.00043 mM for marimastat (with 5-Fam-FFLAQA(homophenylalanine)RSK-NH2 as substrate, at pH 8.0 and 22°C); Homo sapiens [Kotzsch 2014]
- 0.0006 mM for MMP inhibitor III (with 5-Fam-HALAQA(homophenylalanine)RSK-NH2 as substrate, at pH 8.0 and 22°C); Homo sapiens [Kotzsch 2014]
- 0.00067 mM for marimastat (with 5-Fam-HALAQA(homophenylalanine)RSK-NH2 as substrate, at pH 8.0 and 22°C); Homo sapiens [Kotzsch 2014]
- 0.001 mM for TAPI-1 (with 5-Fam-FFLAQA(homophenylalanine)RSK-NH2 as substrate, at pH 8.0 and 22°C); Homo sapiens [Kotzsch 2014]
- 0.0011 mM for GM6001 (with 5-Fam-HALAQA(homophenylalanine)RSK-NH2 as substrate, at pH 8.0 and 22°C); Homo sapiens [Kotzsch 2014]
- 0.0011 mM for MMP inhibitor III (with 5-Fam-FFLAQA(homophenylalanine)RSK-NH2 as substrate, at pH 8.0 and 22°C); Homo sapiens [Kotzsch 2014]
- 0.0014 mM for TAPI-1 (with 5-Fam-HALAQA(homophenylalanine)RSK-NH2 as substrate, at pH 8.0 and 22°C); Homo sapiens [Kotzsch 2014]
- 0.0014 mM for TAPI-2 (with 5-Fam-FFLAQA(homophenylalanine)RSK-NH2 as substrate, at pH 8.0 and 22°C); Homo sapiens [Kotzsch 2014]
- 0.0015 mM for MMP-3 inhibitor VIII (with 5-Fam-HALAQA(homophenylalanine)RSK-NH2 as substrate, at pH 8.0 and 22°C); Homo sapiens [Kotzsch 2014]
- 0.0018 mM for TAPI-2 (with 5-Fam-HALAQA(homophenylalanine)RSK-NH2 as substrate, at pH 8.0 and 22°C); Homo sapiens [Kotzsch 2014]
- 0.0021 mM for GM6001 (with 5-Fam-FFLAQA(homophenylalanine)RSK-NH2 as substrate, at pH 8.0 and 22°C); Homo sapiens [Kotzsch 2014]
- 0.0028 mM for MMP-3 inhibitor VIII (with 5-Fam-FFLAQA(homophenylalanine)RSK-NH2 as substrate, at pH 8.0 and 22°C); Homo sapiens [Kotzsch 2014]
- 0.00593 mM for (2R)-N4-hydroxy-N1-[(1S)-1-(1H-indol-3-ylmethyl)-2-(methylamino)-2-oxoethyl]-2-(2-methylpropyl)butanediamide (IC50: 5930 nM); Homo sapiens [Oh 2004]

References:
[Loechel 2000] Loechel, F.; Fox, J.W.; Murphy, G.; Albrechtsen, R.; Wewer, U.M. ADAM 12-S cleaves IGFBP-3 and IGFBP-5 and is inhibited by TIMP-3 (2000), Biochem. Biophys. Res. Commun., 278, 511-515.
[Cao 2001] Cao, Y.; Kang, Q.; Zolkiewska, A. Metalloprotease-disintegrin ADAM 12 interacts with alpha-actinin-1 (2001), Biochem. J., 357, 353-361.
[Loechel 2001] Loechel, F.; Wewer, U.M. Activation of ADAM 12 protease by copper (2001), FEBS Lett., 506, 65-68.
[Loechel 1998] Loechel, F.; Gilpin, B.J.; Engvall, E.; Albrechtsen, R.; Wewer, U.M. Human ADAM 12 (meltrin alpha) is an active metalloprotease (1998), J. Biol. Chem., 273, 16993-16997.
[Loechel 1999] Loechel, F.; Overgaard, M.T.; Oxvig, C.; Albrechtsen, R.; Wewer, U.M. Regulation of human ADAM 12 protease by the prodomain. Evidence for a functional cysteine switch (1999), J. Biol. Chem., 274, 13427-13433.
[Galliano 2000] Galliano, M.F.; Huet, C.; Frygelius, J.; Polgren, A.; Wewer, U.M.; Engvall, E. Binding of ADAM12, a marker of skeletal muscle regeneration, to the muscle-specific actin-binding protein, alpha-actinin-2, is required for myoblast fusion (2000), J. Biol. Chem., 275, 13933-13939.
[Shi 2000] Shi, Z.; Xu, W.; Loechel, F.; Wewer, U.M.; Murphy, L.J. ADAM 12, a disintegrin metalloprotease, interacts with insulin-like growth factor-binding protein-3 (2000), J. Biol. Chem., 275, 18574-18580.
[Eto 2000] Eto, K.; Puzon-McLaughlin, W.; Sheppard, D.; Sehara-Fujisawa, A.; Zhang, X.P.; Takada, Y. RGD-independent binding of integrin alpha9beta1 to the ADAM-12 and -15 disintegrin domains mediates cell-cell interaction (2000), J. Biol. Chem., 275, 34922-34930.
[Kang 2001] Kang, Q.; Cao, Y.; Zolkiewska, A. Direct interaction between the cytoplasmic tail of ADAM 12 and the Src homology 3 domain of p85alpha activates phosphatidylinositol 3-kinase in C2C12 cells (2001), J. Biol. Chem., 276, 24466-24472.
[Mori 2003] Mori, S.; Tanaka, M.; Nanba, D.; Nishiwaki, E.; Ishiguro, H.; Higashiyama, S.; Matsuura, N. PACSIN3 binds ADAM12/meltrin alpha and up-regulates ectodomain shedding of heparin-binding epidermal growth factor-like growth factor (2003), J. Biol. Chem., 278, 46029-46034.
[Cao 2003] Cao, Y.; Zhao, Z.; Gruszczynska-Biegala, J.; Zolkiewska, A. Role of metalloprotease disintegrin ADAM12 in determination of quiescent reserve cells during myogenic differentiation in vitro (2003), Mol. Cell. Biol., 23, 6725-6738.
[McCulloch 2000] McCulloch, D.R.; Harvey, M.; Herington, A.C. The expression of the ADAMs proteases in prostate cancer cell lines and their regulation by dihydrotestosterone (2000), Mol. Cell. Endocrinol., 167, 11-21.
[Kodama 2004] Kodama, T.; Ikeda, E.; Okada, A.; Ohtsuka, T.; Shimoda, M.; Shiomi, T.; Yoshida, K.; Nakada, M.; Ohuchi, E.; Okada, Y. ADAM12 is selectively overexpressed in human glioblastomas and is associated with glioblastoma cell proliferation and shedding of heparin-binding epidermal growth factor (2004), Am. J. Pathol., 165, 1743-1753.
[Oh 2004] Oh, M.; Im, I.; Lee, Y.J.; Kim, Y.H.; Yoon, J.H.; Park, H.G.; Higashiyama, S.; Kim, Y.C.; Park, W.J. Structure-based virtual screening and biological evaluation of potent and selective ADAM12 inhibitors (2004), Bioorg. Med. Chem. Lett., 14, 6071-6074.
[Kveiborg 2005] Kveiborg, M.; Froehlich, C.; Albrechtsen, R.; Tischler, V.; Dietrich, N.; Holck, P.; Kronqvist, P.; Rank, F.; Mercurio, A.M.; Wewer, U.M. A role for ADAM12 in breast tumor progression and stromal cell apoptosis (2005), Cancer Res., 65, 4754-4761.
[Masaki 2005] Masaki, M.; Kurisaki, T.; Shirakawa, K.; Sehara-Fujisawa, A. Role of meltrin {alpha} (ADAM12) in obesity induced by high-fat diet (2005), Endocrinology, 146, 1752-1763.
[Zhao 2004] Zhao, Z.; Gruszczynska-Biegala, J.; Cheuvront, T.; Yi, H.; von der Mark, H.; von der Mark, K.; Kaufman, S.J.; Zolkiewska, A. Interaction of the disintegrin and cysteine-rich domains of ADAM12 with integrin alpha7beta1 (2004), Exp. Cell Res., 298, 28-37.
[Thodeti 2005a] Thodeti, C.K.; Froehlich, C.; Nielsen, C.K.; Holck, P.; Sundberg, C.; Kveiborg, M.; Mahalingam, Y.; Albrechtsen, R.; Couchman, J.R.; Wewer, U.M. Hierarchy of ADAM12 binding to integrins in tumor cells (2005), Exp. Cell Res., 309, 438-450.
[Thodeti 2005b] Thodeti, C.K.; Froehlich, C.; Nielsen, C.K.; Takada, Y.; Faessler, R.; Albrechtsen, R.; Wewer, U.M. ADAM12-mediated focal adhesion formation is differently regulated by beta1 and beta3 integrins (2005), FEBS Lett., 579, 5589-5595.
[Carl-McGrath 2005] Carl-McGrath, S.; Lendeckel, U.; Ebert, M.; Roessner, A.; Roecken, C. The disintegrin-metalloproteinases ADAM9, ADAM12, and ADAM15 are upregulated in gastric cancer (2005), Int. J. Oncol., 26, 17-24.
[Roy 2004] Roy, R.; Wewer, U.M.; Zurakowski, D.; Pories, S.E.; Moses, M.A. ADAM 12 cleaves extracellular matrix proteins and correlates with cancer status and stage (2004), J. Biol. Chem., 279, 51323-51330.
[Yi 2005] Yi, H.; Gruszczynska-Biegala, J.; Wood, D.; Zhao, Z.; Zolkiewska, A. Cooperation of the metalloprotease, disintegrin, and cysteine-rich domains of ADAM12 during inhibition of myogenic differentiation (2005), J. Biol. Chem., 280, 23475-23483.
[Wewer 2006] Wewer, U.M.; Moergelin, M.; Holck, P.; Jacobsen, J.; Lydolph, M.C.; Johnsen, A.H.; Kveiborg, M.; Albrechtsen, R. ADAM12 is a four-leafed clover: the excised prodomain remains bound to the mature enzyme (2006), J. Biol. Chem., 281, 9418-9422.
[Kveiborg 2006] Kveiborg, M.; Albrechtsen, R.; Rudkjaer, L.; Wen, G.; Damgaard-Pedersen, K.; Wewer, U.M. ADAM12-S stimulates bone growth in transgenic mice by modulating chondrocyte proliferation and maturation (2006), J. Bone Miner. Res., 21, 1288-1296.
[Bernstein 2004] Bernstein, H.G.; Keilhoff, G.; Bukowska, A.; Ziegeler, A.; Funke, S.; Dobrowolny, H.; Kanakis, D.; Bogerts, B.; Lendeckel, U. ADAM (a disintegrin and metalloprotease) 12 is expressed in rat and human brain and localized to oligodendrocytes (2004), J. Neurosci. Res., 75, 353-360.
[Lafuste 2005] Lafuste, P.; Sonnet, C.; Chazaud, B.; Dreyfus, P.A.; Gherardi, R.K.; Wewer, U.M.; Authier, F.J. ADAM12 and alpha9beta1 integrin are instrumental in human myogenic cell differentiation (2005), Mol. Biol. Cell, 16, 861-870.
[Peduto 2006] Peduto, L.; Reuter, V.E.; Sehara-Fujisawa, A.; Shaffer, D.R.; Scher, H.I.; Blobel, C.P. ADAM12 is highly expressed in carcinoma-associated stroma and is required for mouse prostate tumor progression (2006), Oncogene, 25, 5462-5466.
[Malinin 2005] Malinin, N.L.; Wright, S.; Seubert, P.; Schenk, D.; Griswold-Prenner, I. Amyloid-beta neurotoxicity is mediated by FISH adapter protein and ADAM12 metalloprotease activity (2005), Proc. Natl. Acad. Sci. USA, 102, 3058-3063.
[Jorgensen 2007] Jorgensen, L.H.; Jensen, C.H.; Wewer, U.M.; Schroder, H.D. Transgenic overexpression of ADAM12 suppresses muscle regeneration and aggravates dystrophy in aged mdx mice (2007), Am. J. Pathol., 171, 1599-1607.
[Okada 2008] Okada, A.; Mochizuki, S.; Yatabe, T.; Kimura, T.; Shiomi, T.; Fujita, Y.; Matsumoto, H.; Sehara-Fujisawa, A.; Iwamoto, Y.; Okada, Y. ADAM-12 (meltrin alpha) is involved in chondrocyte proliferation via cleavage of insulin-like growth factor binding protein 5 in osteoarthritic cartilage (2008), Arthritis Rheum., 58, 778-789.
[Jacobsen 2008] Jacobsen, J.; Visse, R.; Sorensen, H.P.; Enghild, J.J.; Brew, K.; Wewer, U.M.; Nagase, H. Catalytic properties of ADAM12 and its domain deletion mutants (2008), Biochemistry, 47, 537-547.
[Froehlich 2006] Froehlich, C.; Albrechtsen, R.; Dyrskjot, L.; Rudkjaer, L.; Orntoft, T.F.; Wewer, U.M. Molecular profiling of ADAM12 in human bladder cancer (2006), Clin. Cancer Res., 12, 7359-7368.
[Kveiborg 2008] Kveiborg, M.; Albrechtsen, R.; Couchman, J.R.; Wewer, U.M. Cellular roles of ADAM12 in health and disease (2008), Int. J. Biochem. Cell Biol., 40, 1685-1702.
[Dyczynska 2008] Dyczynska, E.; Syta, E.; Sun, D.; Zolkiewska, A. Breast cancer-associated mutations in metalloprotease disintegrin ADAM12 interfere with the intracellular trafficking and processing of the protein (2008), Int. J. Cancer, 122, 2634-2640.
[Atfi 2007] Atfi, A.; Dumont, E.; Colland, F.; Bonnier, D.; Lhelgoualch, A.; Prunier, C.; Ferrand, N.; Clement, B.; Wewer, U.M.; Theret, N. The disintegrin and metalloproteinase ADAM12 contributes to TGF-beta signaling through interaction with the type II receptor (2007), J. Cell Biol., 178, 201-208.
[Estrella 2009] Estrella, C.; Rocks, N.; Paulissen, G.; Quesada-Calvo, F.; Noel, A.; Vilain, E.; Lassalle, P.; Tillie-Leblond, I.; Cataldo, D.; Gosset, P. Role of a disintegrin and metalloprotease-12 in neutrophil recruitment induced by airway epithelium (2009), Am. J. Respir. Cell Mol. Biol., 41, 449-458.
[Kveiborg 2010] Kveiborg, M.; Jacobsen, J.; Lee, M.H.; Nagase, H.; Wewer, U.M.; Murphy, G. Selective inhibition of ADAM12 catalytic activity through engineering of tissue inhibitor of metalloproteinase 2 (TIMP-2) (2010), Biochem. J., 430, 79-86.
[Baertling 2010] Baertling, F.; Kokozidou, M.; Pufe, T.; Clarner, T.; Windoffer, R.; Wruck, C.J.; Brandenburg, L.O.; Beyer, C.; Kipp, M. ADAM12 is expressed by astrocytes during experimental demyelination (2010), Brain Res., 1326, 1-14.
[Zhang 2009] Zhang, L.; Guo, W.; Chen, Q.; Fan, X.; Zhang, Y.; Duan, E. Adam12 plays a role during uterine decidualization in mice (2009), Cell Tissue Res., 338, 413-421.
[Oh 2009] Oh, S.T.; Cho, B.K.; Schramme, A.; Gutwein, P.; Tilgen, W.; Reichrath, J. Hair-cycle dependent differential expression of ADAM 10 and ADAM 12: An immunohistochemical analysis in human hair follicles in situ (2009), Dermato-endocrinology, 1, 46-53.
[Stautz 2010] Stautz, D.; Sanjay, A.; Hansen, M.T.; Albrechtsen, R.; Wewer, U.M.; Kveiborg, M. ADAM12 localizes with c-Src to actin-rich structures at the cell periphery and regulates Src kinase activity (2010), Exp. Cell Res., 316, 55-67.
[Mino 2009] Mino, N.; Miyahara, R.; Nakayama, E.; Takahashi, T.; Takahashi, A.; Iwakiri, S.; Sonobe, M.; Okubo, K.; Hirata, T.; Sehara, A.; Date, H. A disintegrin and metalloprotease 12 (ADAM12) is a prognostic factor in resected pathological stage I lung adenocarcinoma (2009), J. Surg. Oncol., 100, 267-272.
[Kerna 2009] Kerna, I.; Kisand, K.; Tamm, A.E.; Lintrop, M.; Veske, K.; Tamm, A.O. Missense single nucleotide polymorphism of the ADAM12 gene is associated with radiographic knee osteoarthritis in middle-aged Estonian cohort (2009), Osteoarthritis Cartilage, 17, 1093-1098.
[Cowans 2010] Cowans, N.J.; Stamatopoulou, A.; Jaakohuhta, S.; Spencer, K. ADAM-12 stability in first trimester maternal serum (2010), Prenat. Diagn., 30, 555-560.
[Lin 2010] Lin, J.; Luo, J.; Redies, C. Molecular characterization and expression analysis of ADAM12 during chicken embryonic development (2010), Dev. Growth Differ., 52, 757-769.
[Roy 2011] Roy, R.; Rodig, S.; Bielenberg, D.; Zurakowski, D.; Moses, M.A. ADAM12 transmembrane and secreted isoforms promote breast tumor growth: a distinct role for ADAM12-S protein in tumor metastasis (2011), J. Biol. Chem., 286, 20758-20768.
[Beristain 2011] Beristain, A.; Zhu, H.; Leung, P. Regulated expression of ADAMTS-12 in human trophoblastic cells: A role for ADAMTS-12 in epithelial cell invasion? (2011), PLoS ONE, 6, e18473.
[Kotzsch 2014] Kotzsch, A.; Skovgaard, T.; Buus, U.; Andersen, S.; Devkota, K.; Berthelsen, J. A substrate-optimized electrophoretic mobility shift assay for ADAM12 (2014), Anal. Biochem., 452, 34-42.
[Aghababaei 2015] Aghababaei, M.; Hogg, K.; Perdu, S.; Robinson, W.P.; Beristain, A.G. ADAM12-directed ectodomain shedding of E-cadherin potentiates trophoblast fusion (2015), Cell Death Differ., 22, 1970-1984.
[Wei 2014] Wei, J.; Richbourgh, B.; Jia, T.; Liu, C. ADAMTS-12: a multifaced metalloproteinase in arthritis and inflammation (2014), Mediators Inflamm., 2014, 649718.
[Leyme 2012] Leyme, A.; Bourd-Boittin, K.; Bonnier, D.; Falconer, A.; Arlot-Bonnemains, Y.; Theret, N. Identification of ILK as a new partner of the ADAM12 disintegrin and metalloprotease in cell adhesion and survival (2012), Mol. Biol. Cell, 23, 3461-3472.
[Ieguchi 2014] Ieguchi, K.; Tomita, T.; Omori, T.; Komatsu, A.; Deguchi, A.; Masuda, J.; Duffy, S.L.; Coulthard, M.G.; Boyd, A.; Maru, Y. ADAM12-cleaved ephrin-A1 contributes to lung metastasis (2014), Oncogene, 33, 2179-2190.
[Stautz 2012] Stautz, D.; Wewer, U.M.; Kveiborg, M. Functional analysis of a breast cancer-associated mutation in the intracellular domain of the metalloprotease ADAM12 (2012), PLoS ONE, 7, e37628.
[Zhou 2013] Zhou, A.X.; El Hed, A.; Mercer, F.; Kozhaya, L.; Unutmaz, D. The metalloprotease ADAM12 regulates the effector function of human Th17 cells (2013), PLoS ONE, 8, e81146.
[Albrechtsen 2019] Albrechtsen, R.; Wewer Albrechtsen, N.J.; Gnosa, S.; Schwarz, J.; Dyrskjot, L.; Kveiborg, M. Identification of ADAM12 as a novel basigin sheddase (2019), Int. J. Mol. Sci., 20, E1957 .
[Duhachek-Muggy 2017] Duhachek-Muggy, S.; Qi, Y.; Wise, R.; Alyahya, L.; Li, H.; Hodge, J.; Zolkiewska, A. Metalloprotease-disintegrin ADAM12 actively promotes the stem cell-like phenotype in claudin-low breast cancer (2017), Mol. Cancer, 16, 32 .
[Cui 2015] Cui, D.; Arima, M.; Takubo, K.; Kimura, T.; Horiuchi, K.; Minagawa, T.; Matsuda, S.; Ikeda, E. ADAM12 and ADAM17 are essential molecules for hypoxia-induced impairment of neural vascular barrier function (2015), Sci. Rep., 5, 12796 .